Lipoprotein biosynthesis (N-acyl transfer) in Blochmanniella floridana

Class: Protein modification

Member: Apolipoprotein N-acyltransferase, gene lnt (Bfl314), UniProt Q7VRA5, EC 2.3.1.269
  N-terminal S-1,2-diacyl-sn-glyceryl-L-cysteinyl-[lipoprotein] + a glycerophospholipid = N-acyl-S-1,2-diacyl-sn-glyceryl-L-cysteinyl-[lipoprotein] + a 2-acyl-sn-glycero-3-phospholipid + H(+) [RHEA:48228]
  Location: Cell inner membrane; Multi-pass membrane protein
  Function: Catalyzes the phospholipid dependent N-acylation of the N-terminal cysteine of apolipoprotein, the last step in lipoprotein maturation.
  Evidence for the pathway: by sequence model
